Pathway figure: The roles of PGC-1 in PPCM and DCM
Paper: Blossoming 20: The Energetic Regulator's Birthday Unveils its Versatility in Cardiac Diseases. Jianjun Lv, et al. Theranostics. 2019;9(2):466-476. PMC6376194, F3

Caption: The roles of PGC-1 in PPCM and DCM. PCG-1α provides cardioprotection against PPCM through three mechanisms: 1) activating anti-oxidative enzyme MnSOD that further inhibits apoptosis of vascular endothelial cells; 2) triggering the provascular VEGF-mediated signaling; and 3) meeting the need of a fuel shift towards FAO driven by PPARs. In the condition of DCM, short- and long-term increases in PGC-1α pathway inhibit and promote insulin resistance, respectively.
